Reactions and enzymes of one metabolic pathway
1. oleoyl-CoA + reduced [NADPH-hemoprotein reductase] + dioxygen = 18-hydroxyoleoyl-CoA + oxidized [NADPH-hemoprotein reductase] + H2O
   enzyme: long-chain acyl-CoA omega-monooxygenase (EC 1.14.14.129)
   note: natural substrates, generic, protein
   ids: MetaCyc RXN-1063
2. linoleoyl-CoA + reduced [NADPH-hemoprotein reductase] + dioxygen = 18-hydroxylinoleoyl-CoA + oxidized [NADPH-hemoprotein reductase] + H2O
   enzyme: long-chain acyl-CoA omega-monooxygenase (EC 1.14.14.129)
   note: natural substrates, generic, protein
   ids: MetaCyc RXN-16116
3. 18-hydroxyoleoyl-CoA + sn-glycerol 3-phosphate = 1-(18-hydroxyoleoyl)-sn-glycrol 3-phosphate + coenzyme A
   enzyme: glycerol-3-phosphate 1-O-acyltransferase (EC 2.3.1.15) [Homo sapiens GPAM, GPAT2, GPAT3, GPAT4; Mus musculus Gpam, Gpat2, Gpat3, Gpat4; Saccharomyces cerevisiae S288C SCT1, GPT2; Escherichia coli K-12 plsB, plsY; Arabidopsis thaliana GPAT1, GPAT2, GPAT3, GPAT5, GPAT7, GPAT8, GPAT9, ATS1]
   note: natural substrates
   ids: MetaCyc RXN-16117
4. 18-hydroxyoleoyl-CoA + 1-[18-hydroxyoeoyl]-2-[18-hydroxy-linoleoyl]-sn-glycerol = tri-acyl estolide + coenzyme A
   enzyme:  (EC 2.3.1)
   note: natural substrates, generic
   ids: MetaCyc RXN-16119
5. 18-hydroxylinoleoyl-CoA + 1-(18-hydroxyoleoyl)-sn-glycrol 3-phosphate = 1-[18-hydroxyoeoyl]-2-[18-hydroxy-lioleoyl]-sn-glycerol 3-phosphate + coenzyme A
   enzyme: 1-acylglycerol-3-phosphate O-acyltransferase (EC 2.3.1.51) [Homo sapiens ABHD5, GPAT2, GPAT3, LCLAT1, MBOAT2, LPCAT1, LPCAT2, AGPAT1, AGPAT2, AGPAT3, AGPAT4, AGPAT5; Mus musculus Abhd5, Gpat2, Gpat3, Lclat1, Lpcat1, Lpcat2, Agpat1, Agpat2, Agpat3, Agpat4, Agpat5, Pnpla3; Saccharomyces cerevisiae S288C ALE1, ICT1, LOA1, SLC1; Escherichia coli K-12 plsC, yihG; Arabidopsis thaliana At4g24160, LPAT1, LPAT2, LPAT3, LPAT4, LPAT5, LPEAT1]
   note: natural substrates
   ids: MetaCyc RXN-16118
6. 18-hydroxylinoleoyl-CoA + tri-acyl estolide = tetra-acyl estolide + coenzyme A
   enzyme: no enzyme assigned
   note: natural substrates, generic
   ids: MetaCyc RXN-16120
7. 1-[18-hydroxyoeoyl]-2-[18-hydroxy-lioleoyl]-sn-glycerol 3-phosphate + H2O = 1-[18-hydroxyoeoyl]-2-[18-hydroxy-linoleoyl]-sn-glycerol + phosphate
   enzyme: phosphatidate phosphatase (EC 3.1.3.4) [Homo sapiens LPIN1, LPIN2, LPIN3, PLPP1, PLPP2, PLPP3, PLPP4, PLPP5; Mus musculus Lpin1, Lpin2, Lpin3, Plpp1, Plpp2, Plpp3, Plpp4, Plpp5; Saccharomyces cerevisiae S288C APP1, DPP1, LPP1, PAH1; Escherichia coli K-12 pgpB; Arabidopsis thaliana PAH1, PAH2]
   note: natural substrates
   ids: MetaCyc RXN-16121
Gene names in square brackets are Swiss-Prot proteins with that EC number.

Pathway: stigma estolide biosynthesis (MetaCyc pathway; reactions matched in BKMS-react)